Smo: innate immunity interactions
Curated in InnateDB. Organism: Mus musculus.

Zfp322a interacts with Smo (physical association; Smo dna). chromatin immunoprecipitation array, embryonic stem cell line, PMID 24550733